gga-miR-301b-3p
Gallus gallus, miRTarBase

Content: experimentally tested microRNA to target interactions; genes are those of the organism named

Repressed targets with strong evidence (1):
- ACSL1 (acyl-CoA synthetase long-chain family member 1): Luciferase reporter assay, qRT-PCR, RNA pull down assay (site UACAAGCACAAXAAGGU); PMID 37408086
